# 4-hydroxy-L-tryptophan carboxy-lyase
KEGG reaction R11932

[Equation]
4-Hydroxy-L-tryptophan <=> 4-Hydroxytryptamine + CO2

[Compounds]
- CO2 (C00011, CO2)
- 4-Hydroxytryptamine (C21762, C10H12N2O)
- 4-Hydroxy-L-tryptophan (C21777, C11H12N2O3)

[Substrate-product pairs]
- 4-Hydroxytryptamine / 4-Hydroxy-L-tryptophan (RC00299)

[Pathways]
- Indole alkaloid biosynthesis (map00901)

[Enzymes]
- L-tryptophan decarboxylase (EC 4.1.1.105)

[Orthologs]
- L-tryptophan decarboxylase (PSID, K22433)
